Curated chemical-gene interactions, Comparative Toxicogenomics Database
Organism: Homo sapiens

Interactions in context:
- the compound binds to and results in decreased activity of PGR protein (PMID 27633901)

Effects on cell and tissue processes:
- the compound results in increased cornification, in Keratinocytes, Cells, Cultured (PMID 38598786)

Compound: cyclohexanone (MeSH C036468)
